A KEGG ortholog group

## Pathways
* Herpes simplex virus 1 infection (map05168)

## Networks
* Herpes simplex virus 1 (HSV-1) (nt06168)
* HSV VP16 to Oct-1-mediated transcription (N00588)

## Functional classification
* KEGG Orthology (KO) > Brite Hierarchies > Viral protein families > Viral proteins
* Viral proteins > dsDNA viruses > Human herpes simplex virus 1/2

Name of this ortholog: Simplexvirus tegument protein VP16
KEGG ortholog K19444
Symbol: UL48

## References
* Smibert CA et al. Herpes simplex virus VP16 forms a complex with the virion host shutoff protein vhs. J Virol 68:2339-46 (1994) PMID:8139019
